Pathway figure: Depiction of the role of gene clusters in lactose and galactose metabolism in S
Paper: Model-driven exploration of lactose and galactose metabolism via an oxidoreductive pathway in Sungouiella intermedia for cell factory applications. Kameshwara V. R. Peri, et al. Microb Cell Fact. 2026;25(NA). PMC12930983, F1
Automatic matches of the figure's words to Homo sapiens gene names (unchecked): ATP8A2, CLC, LGALS1, LGALS7, DECR1, BRD3, GAL, GALP, LCT

Caption: Depiction of the role of gene clusters in lactose and galactose metabolism in S. intermedia, adapted from [17]. Lactose metabolism starts with the uptake of lactose and subsequent hydrolysis to β-D-galactose. The GALLAC cluster gene GAL1_2 exerts transcriptional regulation on LAC cluster genes (encoding uptake and hydrolysis of lactose) on lactose. GAL1_2 along with LAC9_2, directly or indirectly, regulates GAL cluster (Leloir pathway enzyme-encoding genes) expression on galactose. The GAL cluster has a regulatory control on the LAC cluster on lactose. Black solid rectangle depicts cell membrane. Transport is depicted by black solid arrows with the name of the associated transporter protein above it. Regulation is depicted by black dotted lines. Enzymatic conversion is shown by grey arrows and associated protein above or below. Abbreviations of metabolites are as follows – β-D-galactose (D-gal or β-D-gal); α-D-Galactose (α-D-gal); Galactose-1-phosphate (Gal-1-P); Glucose-1-Phosphate (Glu-1-P); UDP-glucose (UDP-gluc); UDP-galactose (UDP-gal) and D-glucose (D-glu)
